# (1S,4E,8E,12E)-2,2,5,9,13-Pentamethylcyclopentadeca-4,8,12-trien-1-ol
KEGG compound C20924

[Reactions]
* Geranylgeranyl diphosphate + H2O <=> (1S,4E,8E,12E)-2,2,5,9,13-Pentamethylcyclopentadeca-4,8,12-trien-1-ol + Diphosphate (R10899, EC 4.2.3.151)
